Enzyme: N-acetylhexosamine 1-kinase
EC 2.7.1.162
Class: Transferases > Transferring phosphorus-containing groups > Phosphotransferases with an alcohol group as acceptor
Systematic name: ATP:N-acetyl-D-hexosamine 1-phosphotransferase
Also called: NahK; LnpB; N-acetylgalactosamine/N-acetylglucosamine 1-kinase

Reaction
- ATP + N-acetyl-D-hexosamine = ADP + N-acetyl-alpha-D-hexosamine 1-phosphate

Reactions in KEGG
- N-Acetyl-D-galactosamine + ATP <=> N-Acetyl-alpha-D-galactosamine 1-phosphate + ADP (R08967)
- ATP + N-Acetyl-D-hexosamine <=> ADP + N-Acetyl-alpha-D-hexosamine 1-phosphate (R08962)
- N-Acetyl-D-glucosamine + ATP <=> N-Acetyl-alpha-D-glucosamine 1-phosphate + ADP (R08968)

Substrates
- ATP; N-acetyl-D-hexosamine

Products
- ADP; N-acetyl-alpha-D-hexosamine 1-phosphate

Comment
- This enzyme is involved in the lacto-N-biose I/galacto-N-biose degradation pathway in the probiotic bacterium Bifidobacterium longum. Differs from EC 2.7.1.157, N-acetylgalactosamine kinase, as it can phosphorylate both N-acetylgalactosamine and N-acetylglucosamine at similar rates. Also has some activity with N-acetyl-D-mannosamine, D-talose and D-mannose as substrate. ATP can be replaced by GTP or ITP but with decreased enzyme activity. Requires a divalent cation, with Mg2+ resulting in by far the greatest stimulation of enzyme activity.

Orthologs
- N-acetylhexosamine 1-kinase (nahK, lnpB, K13059)

History
- EC 2.7.1.162 created 2008

References
- Nishimoto M and Kitaoka M. Identification of N-acetylhexosamine 1-kinase in the complete lacto-N-biose I/galacto-N-biose metabolic pathway in Bifidobacterium longum. Appl Environ Microbiol 73:6444-9 (2007) PMID:17720833
